# PsrA regulon

Organism: Oceanobacter sp. RED65
Source: RegPrecise 3
Regulator type: Transcription factor
Regulation mode: repressor
Size: 5 genes in 4 operons
Method: comparative genomics reconstruction; positions are relative to the first gene's start codon

Regulated operons:
- fadB-fadA. Site: ATTCAAACGGGCGTATGAAT at -138 (score 5.7). Genes: fadB (RED65_01305): Enoyl-CoA hydratase (EC 4.2.1.17) / Delta(3)-cis-delta(2)-trans-enoyl-CoA isomerase (EC 5.3.3.8) / 3-hydroxyacyl-CoA dehydrogenase (EC 1.1.1.35) / 3-hydroxybutyryl-CoA epimerase (EC 5.1.2.3); fadA (RED65_01310): 3-ketoacyl-CoA thiolase (EC 2.3.1.16) @ Acetyl-CoA acetyltransferase (EC 2.3.1.9).
- acdH1. Sites: TTGCAAACGTATGTTTCAAA at -122 (score 5.5); TTTCAAACACTTGTTTGAAG at -109 (score 5.8). Genes: acdH1 (RED65_07784): Acyl-CoA dehydrogenase (EC 1.3.99.3).
- etfD. Site: ATTCAAACGCGCGTTTGAAT at -236 (score 6). Genes: etfD (RED65_07029): Electron transfer flavoprotein-ubiquinone oxidoreductase (EC 1.5.5.1).
- psrA. Sites: TTCAGAACGTATGTTTAAAA at -46 (score 4.8); TTTAAAACAATCGTTTGAAT at -33 (score 6.1). Genes: psrA (RED65_00695): Predicted transcriptional regulator for fatty acid degradation PsrA, TetR family.

Biological process: Fatty acid degradation
Effector: Oleate
Regulator family: TetR
Regulator locus tag: RED65_00695
Regulog: PsrA - Oceanospirillales/Alteromonadales
